PTPMT1 (Homo sapiens): relations recorded in HumanCyc
The pairs below are inferred automatically from reactions and complexes. Any citations are for those, not for the pair itself.

PTPMT1 catalyses a step that precedes the step catalysed by GALNT1 [PMID 7592619, 8690719]; GALNT10; GALNT11; GALNT12; GALNT13; GALNT14; GALNT15; GALNT16; GALNT17; GALNT18; GALNT2; GALNT3; GALNT4; GALNT5; GALNT6; GALNT7; GALNT8; GALNT9; GALNTL6; OGT [PMID 2137449]; SELENOO [PMID 30270044]; TPST1 [PMID 9501187]; TPST2.